Enzyme: Transferred to 4.2.2.2
EC 4.2.99.3
Class: Lyases > Carbon-oxygen lyases > Other carbon-oxygen lyases

## Comment
  Transferred entry: pectate lyase. Now EC 4.2.2.2, pectate lyase

## History
  EC 4.2.99.3 created 1965, deleted 1972
